Organism: Bos taurus
Type: enzyme
General function: Involved in zinc ion binding

Associated metabolites
Zinc

Protein: DZIP1 protein (gene DZIP1, UniProt A8QW11, BMDBP02418)